Pathway figure: 3 mechanistic pathways known to be disturbed in patients with pulmonary arterial hypertension (PAH)
Paper: Pulmonary Hypertension: Diagnosis and Management. Michael D. McGoon, et al. Mayo Clin Proc. 2009 Feb;84(2):191-207. PMC2664591, F1

Caption: The 3 mechanistic pathways known to be disturbed in patients with pulmonary arterial hypertension (PAH). The short, thick, black arrows depict aberrations observed in these pathways in patients with PAH. The points at which drug treatment affects these mechanistic processes are shown in gray circles. AA = arachidonic acid; CCB = calcium channel blocker; ETRA = endothelin receptor antagonist (eg, bosentan [dual], ambrisentan, and sitaxsentan [receptor A selective]); PDE5i = phosphodiesterase 5 inhibitor (eg, sildenafil).Left, The nitric oxide (NO) pathway. Nitric oxide is created in endothelial cells by type III (ie, endothelial) NO synthase (eNOS), which in pulmonary arterial smooth muscle cells (PASMCs) induces guanylate cyclase (GC) to convert guanylate triphosphate (GTP) to cyclic guanylate monophosphate (cGMP). Cyclic GMP is a second messenger that constitutively maintains PASMC relaxation and inhibition of PASMC proliferation by ultimately reducing inward flux of calcium ions (Ca++). Cyclic GMP is removed by the PDE5 enzyme to yield the inactive product 5′GMP. Patients with PAH have reduced expression and activity of eNOS.Middle, The prostacyclin pathway. The production of prostaglandin I2 (PGI2 [ie, prostacyclin]) is catalyzed by prostacyclin synthase (PS) in endothelial cells. In PASMCs, PGI2 stimulates adenylate cyclase (AC), thus increasing production of cyclic adenosine monophosphate (cAMP) from adenosine triphosphate (ATP). Cyclic AMP is a second messenger that constitutively maintains PASMC relaxation and inhibition of PASMC proliferation. Patients with PAH have reduced expression and activity of PS.Right, The endothelin (ET) pathway. Big- (ie, pro-) ET is converted in endothelial cells to ET1 (a 21-amino acid peptide) by endothelin-converting enzyme (ECE). ET1 binds to PASMC ETA and ETB receptors, ultimately leading to PASMC contraction, proliferation, and hypertrophy. Endothelin 1 also binds to endothelial cell ETB receptors (not illustrated). Patients with PAH have increased expression and activity of ECE.
